Glutamate carboxypeptidase 2 (gene FOLH1, UniProt Q04609, HMDBP02019, locus 11p11.2); also called Cell growth-inhibiting gene 27 protein, FGCP, Folate hydrolase 1, Folylpoly-gamma-glutamate carboxypeptidase, GCPII, Glutamate carboxypeptidase II, Membrane glutamate carboxypeptidase, N-acetylated-alpha-linked acidic dipeptidase I, NAALADase I, PSM, PSMA, Prostate-specific membrane antigen, Pteroylpoly-gamma-glutamate carboxypeptidase, mGCP

Organism: Homo sapiens
EC: 3.4.17.21
Location: Isoform PSMA':Cytoplasm
General function: Involved in peptidase activity
Specific function: Also exhibits a dipeptidyl-peptidase IV type activity. In vitro, cleaves Gly-Pro-AMC
Domains: Peptidase_M28 (PF04389), PA (PF02225), TFR_dimer (PF04253)

Associated metabolites:
Cobalt; L-Glutamic acid (PMID 17139284, 17016423, 11916141, 15837926, 15336276)

Gene Ontology:
Function: peptidase activity; hydrolase activity; catalytic activity
Process: protein metabolic process; metabolic process; macromolecule metabolic process; proteolysis

References:
PMID 14702039, PMID 15489334, PMID 16959974, PMID 12754519, PMID 8417812, PMID 7882349, PMID 9375657, PMID 9838072, PMID 9694964, PMID 10085079, PMID 11092759, PMID 14716746, PMID 9809977, PMID 9622670, PMID 9187245, PMID 9882712, PMID 15152093, PMID 16555021, PMID 17150306, PMID 16467855, PMID 17372356, PMID 17567119, PMID 19053759, PMID 18234225, PMID 19301871